EC 2.7.1.40: pyruvate kinase (BRENDA) (part 1 of 17)
Reaction: ATP + pyruvate = ADP + phosphoenolpyruvate
Class: Transferases > Transferring phosphorus-containing groups > Phosphotransferases with an alcohol group as acceptor
Synonyms: ATP/pyruvate O'-phosphotransferase, ATP:pyruvate 2-O-phosphotransferase, CTHBP, cytosolic thyroid hormone binding protein, EhPK, erythroid (R-type) pyruvate kinase, fluorokinase, hL-PYK, hPKM2, kinase, fluoro- (phosphorylating), kinase, pyruvate (phosphorylating), L-PK , L-PYK, M1-PK, M1-PYK, M2 pyruvate kinase, M2 type phosphoenolpyruvate kinase, M2-PK, M2-pyruvate kinase, M2-type pyruvate kinase, M2PK, MRSA PK, PAE0819, pfPyrK, phosphoenol transphosphorylase, phosphoenolpyruvate kinase, phosphoenolpyruvate: ADP phosphotransferase, PK-alphabeta1, PK-alphabeta2, PK-M1, PK-M2, PK-R, PK-S, PK1, PK3, PKC, PKC1, PKL, Pklr, PKM1, PKM2, PKp, ProTalphaK, PYK, Pyk1, PykA, PykF, PyKII, pyruvate kinase, pyruvate kinase 1, pyruvate kinase isoenzyme M2, pyruvate kinase isozyme M1, pyruvate kinase isozyme type M2, pyruvate kinase M1, pyruvate kinase M2, pyruvate kinase muscle isozyme, pyruvate kinase type M2, pyruvate kinase type-II, pyruvate phosphotransferase, pyruvic kinase, R-type pyruvate kinase, R-type/L-type pyruvate kinase, red cell/liver pyruvate kinase, rM1-PYK, RMPK, RPK, SSO0981, THBP1, TuM2-PK, tumor cell specific pyruvate kinase isozyme M2, tumour M2-PK, tumour M2-pyruvate kinase, VEG17, vegetative protein 17, vesicle-associated pyruvate kinase, YPK
BRENDA pathways: C4 and CAM-carbon fixation; gluconeogenesis; glycolysis
KEGG pathways: Biosynthesis of secondary metabolites; Glycolysis / Gluconeogenesis; Methane metabolism; Microbial metabolism in diverse environments; Pyruvate metabolism
MetaCyc pathways: 1-butanol autotrophic biosynthesis (engineered); Bifidobacterium shunt; Entner-Doudoroff pathway I; Entner-Doudoroff pathway II (non-phosphorylative); Entner-Doudoroff pathway III (semi-phosphorylative); Rubisco shunt; anaerobic energy metabolism (invertebrates, cytosol); gluconeogenesis I; gluconeogenesis II (Methanobacterium thermoautotrophicum); glycerol degradation to butanol; glycolysis I (from glucose 6-phosphate); glycolysis II (from fructose 6-phosphate); glycolysis III (from glucose); glycolysis IV; glycolysis V (Pyrococcus); heterolactic fermentation; mixed acid fermentation; photosynthetic 3-hydroxybutanoate biosynthesis (engineered); superpathway of glucose and xylose degradation

Protein in Homo sapiens: studied in [Staal 1975, Kahn 1982, Yilmaz 2003, Stetak 2007, Kumar 2007, Meza 2007, Pendergrass 2006, Oria-Hernandez 2005, Narli 2005, Ogasawara 2008, Aisaki 2007, Siwko 2007, Spoden 2008, Fenton 2009a, Vander Heiden 2010, Fenton 2009b, Yavarian 2008, Aloysius 2009, Finkenstedt 2009, Kedar 2009, Koss 2008, Johnson 2009, van Wijk 2009, Kim 2008, Wong 2008]; studied in [Spoden 2009b, Ervens 2008, Ayi 2009, Boxer 2009, Martinez-Balibrea 2009, Meza 2009, Ayi 2008, Christofk 2008b, Titapiwatanakun 2008, Ferguson 2008, Alontaga 2011, Mazurek 2012, Walsh 2011, Yacovan 2012, Chen 2012, Chaneton 2012, Ye 2012, van Oirschot 2014, Adem 2016, Gao 2013, He 2016, Chen 2015]; PKLR (P30613) [Wang 2001, McFarlane 2019, Krzysciak 2017]; PKM (P14618) [Dombrauckas 2005, Dharmarajan 2008, Akhtar 2009, Christofk 2008a, Yan 2016, Murakami 2017, Ning 2017, Li 2018, Gehrig 2017, Ning 2018, Kumar 2020, Matsuda 2016, Verma 2019]; PKM (P14618) (type 1 diabetic patients with and without nephropathy) [Iori 2008]; patients with colorectal adenomas [Haug 2008]; PKM (P14618) (isoform M2) [Wu 2008]; isoform M2 [Shimada 2008]; PKLR (P30613) (isozyme L) [Holyoak 2013]; M2 isoform [Diaz-Jullien 2011]; PKM (P14618) (four isozymes) [Gupta 2010]; A0A024R5Z9 [Nandi 2020]
Natural substrates and products in Homo sapiens: ADP + phosphoenolpyruvate -> ATP + pyruvate (allosteric enzyme) [Staal 1975]; ADP + phosphoenolpyruvate -> ATP + pyruvate (key enzyme in glycolysis) [Staal 1975]; ADP + phosphoenolpyruvate -> ATP + pyruvate [Aloysius 2009, Finkenstedt 2009, Kedar 2009, Koss 2008, Johnson 2009, van Wijk 2009, Wong 2008, Ervens 2008, Ayi 2009, Martinez-Balibrea 2009, Titapiwatanakun 2008, McFarlane 2019, Yan 2016, Murakami 2017, Ning 2017, Li 2018, Ning 2018, Kumar 2020, Matsuda 2016, Verma 2019]; ATP + pyruvate -> ADP + phosphoenolpyruvate [Alontaga 2011, Holyoak 2013, Diaz-Jullien 2011, Yacovan 2012, Chen 2012, van Oirschot 2014, Adem 2016, Gao 2013, He 2016, Chen 2015]; ATP + prothymosin alpha -> ADP + phospho-prothymosin alpha [Diaz-Jullien 2011]; ATP + pyruvate <=> ADP + phosphoenolpyruvate [Mazurek 2012, Chaneton 2012, Gupta 2010]; nuclear M2-PK participates in the phosphorylation of the epsilon-amino group of histone 1 by direct phosphate transfer from PEP without requiring ATP. M2-PK directly inters with different oncoproteins and components of the protein kinase cascade, such as HPV-16 E7, the tyrosine kinases pp60v-src, BCR-ABL, ETV6-NTRK3, FGFR-1, FLT3 and JAK-2, the serine/threonine kinase A-Raf, cytoplasmic promyelocytic leukemia tumor suppressor protein as well as phosphotyrosine peptides [Mazurek 2012]; mitogenic factor LPA, SUMO-E3 ligase, tumor endothelial marker-8, hepatitis C virus-NS5B RNA polymerase and HERC-1 via its HECT domain bind to isozyme PKM2 [Gupta 2010]; ATP + AKT1S1 -> ADP + phospho-AKT1S1 (the enzyme phosphorylates Ser202 and Ser203 of AKT1S1) [He 2016]; ADP + phosphoenolpyruvate => ATP + pyruvate [Krzysciak 2017]; direct physical binding through protein-protein interaction between PHD3 and PKM2 is observed. Homology three-dimensional model of PHD3/PKM2 complex [Kumar 2020]; PKM2 during in vitro reconstitution potentially interacts with histone H3 of the 5'-FAM labelled nucleosome octamer core and forms a stable complex. PKM2 phosphorylates histone H3 at T11 [Verma 2019]
Substrates and products in Homo sapiens: ADP + phosphoenolpyruvate -> ATP + pyruvate (positive cooperativity for phosphoenolpyruvate) [Staal 1975]; ADP + phosphoenolpyruvate -> ATP + pyruvate [Kahn 1982, Dombrauckas 2005, Kumar 2007, Pendergrass 2006, Oria-Hernandez 2005, Narli 2005, Vander Heiden 2010, Fenton 2009b, Yavarian 2008, Kim 2008, Akhtar 2009, Spoden 2009b, Boxer 2009, Meza 2009, Ayi 2008, Christofk 2008a, Christofk 2008b, Ferguson 2008]; GDP + phosphoenolpyruvate -> GTP + pyruvate [Dharmarajan 2008]; ADP + phosphoenolpyruvate -> ATP + pyruvate (as a function of increasing pH (pH 6.5-8.0), PYK's affinity for phosphoenolpyruvate decreases, while affinity for ATP slightly increases) [Fenton 2009a]; the SUMO-E3 ligase protein PIAS3 (inhibitor of activated STAT3) physically interacts with M2-PK and its isoenzyme M1-PK [Spoden 2009b]; pyruvate kinase M2 is a phosphotyrosine-binding protein [Christofk 2008a]; ATP + prothymosin alpha -> ADP + phospho-prothymosin alpha (isozyme M2-type acts as a ProTalpha kinase phosphorylating ProTalpha) [Diaz-Jullien 2011]
Cofactors in Homo sapiens: ADP [Kumar 2007, Pendergrass 2006, Oria-Hernandez 2005, Narli 2005, Fenton 2009a, Vander Heiden 2010, Fenton 2009b, Yavarian 2008, Aloysius 2009, Finkenstedt 2009, Kedar 2009, Koss 2008, Johnson 2009, van Wijk 2009, Kim 2008, Wong 2008, Akhtar 2009, Spoden 2009b, Ervens 2008, Ayi 2009, Boxer 2009, Martinez-Balibrea 2009, Meza 2009, Ayi 2008, Christofk 2008a]; ADP [Christofk 2008b, Titapiwatanakun 2008, Ferguson 2008, Mazurek 2012]; ATP [Alontaga 2011, Holyoak 2013, Diaz-Jullien 2011, Mazurek 2012, Yacovan 2012, Chen 2012, Chaneton 2012, Gupta 2010]
Metals and ions in Homo sapiens: K+ [Staal 1975, Kahn 1982]; Mg2+ [Staal 1975, Kahn 1982]; K+ (essential activator, in the presence of K+ the affinities for phosphoenolpyruvate, ADP, ADP-Cr2+, and oxalate are 2-6fold higher than in the absence of K+ when ADP cannot bind to the enzyme until phosphoenolpyruvate forms a competent active site) [Oria-Hernandez 2005]; Mg (required for activity) [Oria-Hernandez 2005]; Mg2+ (required) [Alontaga 2011, Holyoak 2013, Diaz-Jullien 2011, Mazurek 2012, Yacovan 2012, Chen 2012, Chaneton 2012, Gupta 2010, McFarlane 2019, Yan 2016, Murakami 2017, Ning 2017, Gehrig 2017, Ning 2018, Kumar 2020, Matsuda 2016, Verma 2019]; K+ (required) [Verma 2019]
Activators (+) in Homo sapiens: phosphate (activation) [Staal 1975]; phosphorylated hexoses (activation) [Staal 1975]; D-fructose 1,6-diphosphate (activation) [Kahn 1982]; D-fructose 1,6-diphosphate (major allosteric activator) [Kahn 1982]; D-fructose 1,6-bisphosphate (activates) [Dombrauckas 2005]; D-fructose 1,6-bisphosphate (the smallest allosteric response to D-fructose 1,6-bisphosphate occurs at pH 6.5 and increases up to pH 8.0) [Fenton 2009a]; D-fructose 1,6-bisphosphate [Fenton 2009b, Gao 2013]; D-fructose 1,6-bisphosphate (20.5% increase of activity at 2.5 mM) [Akhtar 2009]; (2R)-1-[(2,6-difluorophenyl)sulfonyl]-4-(2,3-dihydro-1,4-benzodioxin-6-ylsulfonyl)-2-methylpiperazine [Boxer 2009]; (2R)-4-[(2,6-difluorophenyl)sulfonyl]-1-(2,3-dihydro-1,4-benzodioxin-6-ylsulfonyl)-2-methylpiperazine [Boxer 2009]; (2S)-1-[(2,6-difluorophenyl)sulfonyl]-4-(2,3-dihydro-1,4-benzodioxin-6-ylsulfonyl)-2-methylpiperazine [Boxer 2009]; (2S)-4-[(2,6-difluorophenyl)sulfonyl]-1-(2,3-dihydro-1,4-benzodioxin-6-ylsulfonyl)-2-methylpiperazine [Boxer 2009]; 1-[(2,6-difluorophenyl)sulfonyl]-4-(2,3-dihydro-1,4-benzodioxin-6-ylsulfonyl)piperazin-2-one [Boxer 2009]; 3-([4-[(2,6-difluoro-4-methoxyphenyl)sulfonyl]-1,4-diazepan-1-yl]sulfonyl)aniline [Boxer 2009]; 3-([4-[(2,6-difluoro-4-methoxyphenyl)sulfonyl]piperazin-1-yl]sulfonyl)aniline (highly potent activator of PKM2) [Boxer 2009]; 3-([4-[(2,6-difluorophenyl)sulfonyl]piperazin-1-yl]sulfonyl)aniline (highly potent activator of PKM2) [Boxer 2009]; 3-[[4-(2,3-dihydro-1,4-benzodioxin-6-ylsulfonyl)-1,4-diazepan-1-yl]sulfonyl]aniline (highly potent activator of PKM2) [Boxer 2009]; 3-[[4-(2,3-dihydro-1,4-benzodioxin-6-ylsulfonyl)piperazin-1-yl]sulfonyl]aniline (highly potent activator of PKM2) [Boxer 2009]; 4-[(2,6-difluorophenyl)sulfonyl]-1-(2,3-dihydro-1,4-benzodioxin-6-ylsulfonyl)piperazin-2-one [Boxer 2009]; 6-([4-[(2,6-difluorophenyl)sulfonyl]cyclohexyl]sulfonyl)-2,3-dihydro-1,4-benzodioxine [Boxer 2009]; N-[1-(2,3-dihydro-1,4-benzodioxin-6-ylsulfonyl)piperidin-4-yl]-2,6-difluorobenzenesulfonamide [Boxer 2009]; N-[1-(2,3-dihydro-1,4-benzodioxin-6-ylsulfonyl)pyrrolidin-3-yl]-2,6-difluorobenzenesulfonamide [Boxer 2009]; N-[1-[(2,6-difluorophenyl)sulfonyl]azetidin-3-yl]-2,3-dihydro-1,4-benzodioxine-6-sulfonamide [Boxer 2009]; N-[1-[(2,6-difluorophenyl)sulfonyl]piperidin-4-yl]-2,3-dihydro-1,4-benzodioxine-6-sulfonamide [Boxer 2009]; N-[1-[(2,6-difluorophenyl)sulfonyl]pyrrolidin-3-yl]-2,3-dihydro-1,4-benzodioxine-6-sulfonamide [Boxer 2009]
Activators (+) in Homo sapiens: N-[[1-(2,3-dihydro-1,4-benzodioxin-6-ylsulfonyl)azetidin-3-yl]methyl]-2,6-difluorobenzenesulfonamide [Boxer 2009]; fructose 1,6-bisphosphate [Christofk 2008a]; D-fructose 1,6-bisphosphate (induces an association of two inactive dimers to the active tetrameric form) [Mazurek 2012]; 1-acetyl-N-(3,4-dimethylphenyl)-1,2,3,4-tetrahydroquinoline-8-sulfonamide [Walsh 2011]; 1-acetyl-N-(3,4-dimethylphenyl)-2,3-dihydro-1H-indole-5-sulfonamide [Walsh 2011]; 2-oxo-N-(pyridin-3-yl)-1,2,3,4-tetrahydroquinoline-6-sulfonamide [Walsh 2011]; 2-oxo-N-(pyridin-4-yl)-1,2,3,4-tetrahydroquinoline-6-sulfonamide [Walsh 2011]; 2-oxo-N-(quinolin-6-yl)-1,2,3,4-tetrahydroquinoline-6-sulfonamide [Walsh 2011]; 2-oxo-N-[3-(trifluoromethyl)phenyl]-1,2,3,4-tetrahydroquinoline-6-sulfonamide [Walsh 2011]; 3-chloro-N-(3,4-dimethylphenyl)benzenesulfonamide [Walsh 2011]; 3-fluorophenyl (3,4-dimethylphenyl)sulfamate [Walsh 2011]; 3-[(3,4-dimethylphenyl)sulfamoyl]benzoic acid [Walsh 2011]; 3-{[4-(2,3-dihydro-1,4-benzodioxin-6-ylsulfonyl)-1,4-diazepan-1-yl]sulfonyl}aniline (i.e. NCGC00185916) [Walsh 2011]; 4-fluorophenyl (3,4-dimethylphenyl)sulfamate [Walsh 2011]; 5-amino-N-(3,4-dimethylphenyl)-1-methyl-1H-indole-7-sulfonamide [Walsh 2011]; 6-(3-methoxybenzyl)-4-methyl-2-(methylsulfinyl)-4,6-dihydro-5H-thieno[2',3':4,5]pyrrolo[2,3-d]pyridazin-5-one (i.e. NCGC00186527) [Walsh 2011]; 6-chloro-N-(3,4-dimethylphenyl)-3-oxo-3,4-dihydro-2H-1,4-benzoxazine-7-sulfonamide [Walsh 2011]; 7-(chloroamino)-N-(3,4-dimethylphenyl)-2-oxo-1,2,3,4-tetrahydroquinoline-6-sulfonamide [Walsh 2011]; 7-(diethylamino)-N-(3,4-dimethylphenyl)-2-oxo-1,2,3,4-tetrahydroquinoline-6-sulfonamide [Walsh 2011]; 7-(dimethylamino)-N-(3,4-dimethylphenyl)-2-oxo-1,2,3,4-tetrahydroquinoline-6-sulfonamide [Walsh 2011]; 7-(fluoroamino)-N-(3-fluoro-4-methylphenyl)-2-oxo-1,2,3,4-tetrahydroquinoline-6-sulfonamide [Walsh 2011]; 7-bromo-N-(3,4-dimethylphenyl)-2-oxo-1,2,3,4-tetrahydroquinoline-6-sulfonamide [Walsh 2011]; 7-bromo-N-(4-chloro-3-methylphenyl)-2-oxo-1,2,3,4-tetrahydroquinoline-6-sulfonamide [Walsh 2011]; 7-chloro-N-(4-chloro-3-methylphenyl)-2-oxo-1,2,3,4-tetrahydroquinoline-6-sulfonamide [Walsh 2011]; 7-[3-(dimethylamino)pyrrolidin-1-yl]-N-(3,4-dimethylphenyl)-2-oxo-1,2,3,4-tetrahydroquinoline-6-sulfonamide [Walsh 2011]; 2-oxo-N-aryl-1,2,3,4-tetrahydroquinoline-6-sulfonamides as activators of the tumor cell specific M2 isoform of pyruvate kinase, synthesis, structure-activity relationships, selectivity, and notable physiochemical properties are, overview [Walsh 2011]
Activators (+) in Homo sapiens: N-(2,3-dihydro-1,4-benzodioxin-6-yl)-2-oxo-1,2,3,4-tetrahydroquinoline-6-sulfonamide [Walsh 2011]; N-(2,3-dihydro-1H-inden-5-yl)-2-oxo-1,2,3,4-tetrahydroquinoline-6-sulfonamide [Walsh 2011]; N-(2-fluorophenyl)-2-oxo-1,2,3,4-tetrahydroquinoline-6-sulfonamide [Walsh 2011]; N-(2-methylphenyl)-2-oxo-1,2,3,4-tetrahydroquinoline-6-sulfonamide [Walsh 2011]; N-(3,4-dichlorophenyl)-2-oxo-1,2,3,4-tetrahydroquinoline-6-sulfonamide [Walsh 2011]; N-(3,4-dimethylphenyl)-1-methyl-2-oxo-2,3-dihydro-1H-indole-5-sulfonamide [Walsh 2011]; N-(3,4-dimethylphenyl)-2,2-dimethyl-3,4-dihydro-2H-chromene-6-sulfonamide [Walsh 2011]; N-(3,4-dimethylphenyl)-2-oxo-1,2,3,4-tetrahydroquinoline-7-sulfonamide (i.e. NCGC00185939) [Walsh 2011]; N-(3,4-dimethylphenyl)-2-oxo-2,3,4,5-tetrahydro-1H-1-benzazepine-7-sulfonamide [Walsh 2011]; N-(3,4-dimethylphenyl)-2-oxo-2,3-dihydro-1H-benzimidazole-4-sulfonamide [Walsh 2011]; N-(3,4-dimethylphenyl)-2-oxo-2,3-dihydro-1H-indole-4-sulfonamide [Walsh 2011]; N-(3,4-dimethylphenyl)-2-oxo-7-(piperidin-1-yl)-1,2,3,4-tetrahydroquinoline-6-sulfonamide [Walsh 2011]; N-(3,4-dimethylphenyl)-2-oxo-7-(propan-2-ylamino)-1,2,3,4-tetrahydroquinoline-6-sulfonamide [Walsh 2011]; N-(3,4-dimethylphenyl)-2-oxo-7-(pyrrolidin-1-yl)-1,2,3,4-tetrahydroquinoline-6-sulfonamide [Walsh 2011]; N-(3,4-dimethylphenyl)-3-methyl-2-oxo-2,3-dihydro-1,3-benzoxazole-5-sulfonamide [Walsh 2011]; N-(3,4-dimethylphenyl)-3-oxo-3,4-dihydro-2H-1,4-benzoxazine-6-sulfonamide [Walsh 2011]; N-(3,4-dimethylphenyl)-3-oxo-6-phenyl-3,4-dihydro-2H-1,4-benzoxazine-7-sulfonamide [Walsh 2011]; N-(3,4-dimethylphenyl)-3-oxo-6-[(E)-2-phenylethenyl]-3,4-dihydro-2H-1,4-benzoxazine-7-sulfonamide [Walsh 2011]; N-(3,4-dimethylphenyl)-4-(2-oxopyrrolidin-1-yl)benzenesulfonamide [Walsh 2011]; N-(3,4-dimethylphenyl)-4-fluorobenzenesulfonamide [Walsh 2011]; N-(3,4-dimethylphenyl)-4-methoxybenzenesulfonamide [Walsh 2011]; N-(3,4-dimethylphenyl)-4-methyl-3,4-dihydro-2H-1,4-benzoxazine-6-sulfonamide [Walsh 2011]; N-(3,4-dimethylphenyl)-6-fluoro-3-oxo-3,4-dihydro-2H-1,4-benzoxazine-7-sulfonamide [Walsh 2011]; N-(3,4-dimethylphenyl)-6-methyl-3-oxo-3,4-dihydro-2H-1,4-benzoxazine-7-sulfonamide [Walsh 2011]; N-(3,4-dimethylphenyl)-7-(methylamino)-2-oxo-1,2,3,4-tetrahydroquinoline-6-sulfonamide [Walsh 2011]; N-(3,4-dimethylphenyl)-7-[(1-hydroxypropan-2-yl)amino]-2-oxo-1,2,3,4-tetrahydroquinoline-6-sulfonamide [Walsh 2011]; N-(3,4-dimethylphenyl)-7-[(2-hydroxyethyl)amino]-2-oxo-1,2,3,4-tetrahydroquinoline-6-sulfonamide [Walsh 2011]
Activators (+) in Homo sapiens: N-(3,4-dimethylphenyl)-7-[(2-hydroxypropan-2-yl)amino]-2-oxo-1,2,3,4-tetrahydroquinoline-6-sulfonamide [Walsh 2011]; N-(3,4-dimethylphenyl)-7-{[(2R)-1-hydroxypropan-2-yl]amino}-2-oxo-1,2,3,4-tetrahydroquinoline-6-sulfonamide [Walsh 2011]; N-(3,4-dimethylphenyl)-7-{[(2S)-1-hydroxypropan-2-yl]amino}-2-oxo-1,2,3,4-tetrahydroquinoline-6-sulfonamide [Walsh 2011]; N-(3,4-dimethylphenyl)naphthalene-2-sulfonamide [Walsh 2011]; N-(3-chloro-4-fluorophenyl)-2-oxo-1,2,3,4-tetrahydroquinoline-6-sulfonamide [Walsh 2011]; N-(3-chloro-4-methylphenyl)-2-oxo-1,2,3,4-tetrahydroquinoline-6-sulfonamide [Walsh 2011]; N-(3-chloro-4-methylphenyl)-7-(fluoroamino)-2-oxo-1,2,3,4-tetrahydroquinoline-6-sulfonamide [Walsh 2011]; N-(3-chlorophenyl)-2-oxo-1,2,3,4-tetrahydroquinoline-6-sulfonamide [Walsh 2011]; N-(3-fluoro-4-methylphenyl)-2-oxo-1,2,3,4-tetrahydroquinoline-6-sulfonamide [Walsh 2011]; N-(3-fluoro-4-methylphenyl)-7-{[(2S)-1-hydroxypropan-2-yl]amino}-2-oxo-1,2,3,4-tetrahydroquinoline-6-sulfonamide [Walsh 2011]; N-(3-methoxyphenyl)-2-oxo-1,2,3,4-tetrahydroquinoline-6-sulfonamide [Walsh 2011]; N-(3-methylphenyl)-2-oxo-1,2,3,4-tetrahydroquinoline-6-sulfonamide [Walsh 2011]; N-(4-chloro-3-fluorophenyl)-7-(fluoroamino)-2-oxo-1,2,3,4-tetrahydroquinoline-6-sulfonamide [Walsh 2011]; N-(4-chloro-3-fluorophenyl)-7-{[(2S)-1-hydroxypropan-2-yl]amino}-2-oxo-1,2,3,4-tetrahydroquinoline-6-sulfonamide [Walsh 2011]; N-(4-chloro-3-methylphenyl)-2-oxo-1,2,3,4-tetrahydroquinoline-6-sulfonamide [Walsh 2011]; N-(4-chloro-3-methylphenyl)-7-(fluoroamino)-2-oxo-1,2,3,4-tetrahydroquinoline-6-sulfonamide [Walsh 2011]; N-(4-chloro-3-methylphenyl)-7-{[(2S)-1-hydroxypropan-2-yl]amino}-2-oxo-1,2,3,4-tetrahydroquinoline-6-sulfonamide [Walsh 2011]; N-(4-chlorophenyl)-2-oxo-1,2,3,4-tetrahydroquinoline-6-sulfonamide [Walsh 2011]; N-(4-fluoro-3-methylphenyl)-2-oxo-1,2,3,4-tetrahydroquinoline-6-sulfonamide [Walsh 2011]; N-(4-methoxyphenyl)-2-oxo-1,2,3,4-tetrahydroquinoline-6-sulfonamide [Walsh 2011]; N-(4-methylphenyl)-2-oxo-1,2,3,4-tetrahydroquinoline-6-sulfonamide [Walsh 2011]; N-(biphenyl-3-yl)-2-oxo-1,2,3,4-tetrahydroquinoline-6-sulfonamide [Walsh 2011]; N-(naphthalen-2-yl)-2-oxo-1,2,3,4-tetrahydroquinoline-6-sulfonamide [Walsh 2011]; N-{3-[(3,4-dimethylphenyl)sulfamoyl]phenyl}acetamide [Walsh 2011]; N-{4-[(3,4-dimethylphenyl)sulfamoyl]phenyl}acetamide [Walsh 2011]; 1-[1-(ethylsulfonyl)-2,3-dihydro-1H-indol-5-yl]-2-[(4-methoxyphenyl)sulfanyl]ethanone [Yacovan 2012]; 2,3-dihydro-1,4-benzodioxin-6-yl[2-methyl-1-(methylsulfonyl)-2,3-dihydro-1H-indol-5-yl]methanone [Yacovan 2012]

References:
[Staal 1975] Staal, G.E.J.; Koster, J.F.; Veeger, C. Human erythrocyte pyruvate kinase (1975), Methods Enzymol., 42C, 182-186.
[Kahn 1982] Kahn, A.; Marie, J. Pyruvate kinases from human erythrocytes and liver (1982), Methods Enzymol., 90, 131-140.
[Wang 2001] Wang, C.; Chiarelli, L.R.; Bianchi, P.; Abraham, D.J.; Galizzi, A.; Mattevi, A.; Zanella, A.; Valentini, G. Human erythrocyte pyruvate kinase: characterization of the recombinant enzyme and a mutant form (R510Q) causing nonspherocytic hemolytic anemia (2001), Blood, 98, 3113-3120.
[Yilmaz 2003] Yilmaz, S.; Ozan, S.; Ozercan, I.H. Comparison of pyruvate kinase variants from breast tumor and normal breast (2003), Arch. Med. Res., 34, 315-324.
[Dombrauckas 2005] Dombrauckas, J.D.; Santarsiero, B.D.; Mesecar, A.D. Structural basis for tumor pyruvate kinase M2 allosteric regulation and catalysis (2005), Biochemistry, 44, 9417-9429.
[Stetak 2007] Stetak, A.; Veress, R.; Ovadi, J.; Csermely, P.; Keri, G.; Ullrich, A. Nuclear translocation of the tumor marker pyruvate kinase M2 induces programmed cell death (2007), Cancer Res., 67, 1602-1608.
[Kumar 2007] Kumar, Y.; Tapuria, N.; Kirmani, N.; Davidson, B.R. Tumour M2-pyruvate kinase: a gastrointestinal cancer marker (2007), Eur. J. Gastroenterol. Hepatol., 19, 265-276.
[Meza 2007] Meza, N.W.; Quintana-Bustamante, O.; Puyet, A.; Rio, P.; Navarro, S.; Diez, A.; Bueren, J.A.; Bautista, J.M.; Segovia, J.C. In vitro and in vivo expression of human erythrocyte pyruvate kinase in erythroid cells: a gene therapy approach (2007), Hum. Gene Ther., 18, 502-514.
[Pendergrass 2006] Pendergrass, D.C.; Williams, R.; Blair, J.B.; Fenton, A.W. Mining for allosteric information: natural mutations and positional sequence conservation in pyruvate kinase (2006), IUBMB Life, 58, 31-38.
[Oria-Hernandez 2005] Oria-Hernandez, J.; Cabrera, N.; Perez-Montfort, R.; Ramirez-Silva, L. Pyruvate kinase revisited: the activating effect of K+ (2005), J. Biol. Chem., 280, 37924-37929.
[Narli 2005] Narli, N.; Satar, M.; Kayrin, L.; Yapicioglu, H.; Oezlue, F.; Budgayci, R. The activity and kinetics of pyruvate kinase in hypoxic newborns (2005), Pediatr. Hematol. Oncol., 22, 567-573.
[Iori 2008] Iori, E.; Millioni, R.; Puricelli, L.; Arrigoni, G.; Lenzini, L.; Trevisan, R.; James, P.; Rossi, G.P.; Pinna, L.A.; Tessari, P. Glycolytic enzyme expression and pyruvate kinase activity in cultured fibroblasts from type 1 diabetic patients with and without nephropathy (2008), Biochim. Biophys. Acta, 1782, 627-633.
[Ogasawara 2008] Ogasawara, Y.; Funakoshi, M.; Ishii, K. Pyruvate kinase is protected by glutathione-dependent redox balance in human red blood cells exposed to reactive oxygen species (2008), Biol. Pharm. Bull., 31, 1875-1881.
[Haug 2008] Haug, U.; Hundt, S.; Brenner, H. Sensitivity and specificity of faecal tumour M2 pyruvate kinase for detection of colorectal adenomas in a large screening study (2008), Br. J. Cancer, 99, 133-135.
[Aisaki 2007] Aisaki, K.; Aizawa, S.; Fujii, H.; Kanno, J.; Kanno, H. Glycolytic inhibition by mutation of pyruvate kinase gene increases oxidative stress and causes apoptosis of a pyruvate kinase deficient cell line (2007), Exp. Hematol., 35, 1190-1200.
[Dharmarajan 2008] Dharmarajan, L.; Case, C.L.; Dunten, P.; Mukhopadhyay, B. Tyr235 of human cytosolic phosphoenolpyruvate carboxykinase influences catalysis through an anion-quadrupole interaction with phosphoenolpyruvate carboxylate (2008), FEBS J., 275, 5810-5819.
[Wu 2008] Wu, X.; Zhou, Y.; Zhang, K.; Liu, Q.; Guo, D. Isoform-specific interaction of pyruvate kinase with hepatitis C virus NS5B (2008), FEBS Lett., 582, 2155-2160.
[Shimada 2008] Shimada, N.; Shinagawa, T.; Ishii, S. Modulation of M2-type pyruvate kinase activity by the cytoplasmic PML tumor suppressor protein (2008), Genes Cells, 13, 245-254.
[Siwko 2007] Siwko, S.; Mochly-Rosen, D. Use of a novel method to find substrates of protein kinase C delta identifies M2 pyruvate kinase (2007), Int. J. Biochem. Cell Biol., 39, 978-987.
[Spoden 2008] Spoden, G.A.; Mazurek, S.; Morandell, D.; Bacher, N.; Ausserlechner, M.J.; Jansen-Duerr, P.; Eigenbrodt, E.; Zwerschke, W. Isotype-specific inhibitors of the glycolytic key regulator pyruvate kinase subtype M2 moderately decelerate tumor cell proliferation (2008), Int. J. Cancer, 123, 312-321.
[Fenton 2009a] Fenton, A.W.; Hutchinson, M. The pH dependence of the allosteric response of human liver pyruvate kinase to fructose-1,6-bisphosphate, ATP, and alanine (2009), Arch. Biochem. Biophys., 484, 16-23.
[Vander Heiden 2010] Vander Heiden, M.G.; Christofk, H.R.; Schuman, E.; Subtelny, A.O.; Sharfi, H.; Harlow, E.E.; Xian, J.; Cantley, L.C. Identification of small molecule inhibitors of pyruvate kinase M2 (2010), Biochem. Pharmacol., 79, 1118-1124.
[Fenton 2009b] Fenton, A.W.; Tang, Q. An activating interaction between the unphosphorylated N-terminus of human liver pyruvate kinase and the main body of the protein is interrupted by phosphorylation (2009), Biochemistry, 48, 3816-3818.
[Yavarian 2008] Yavarian, M.; Karimi, M.; Shahriary, M.; Afrasiabi, A. Prevalence of pyruvate kinase deficiency among the south Iranian population: Quantitative assay and molecular analysis (2008), Blood Cells Mol. Dis., 40, 308-311.
[Aloysius 2009] Aloysius, M.M.; Zaitoun, A.M.; Bates, T.E.; Albasri, A.; Ilyas, M.; Rowlands, B.J.; Lobo, D.N. Complete absence of M2-pyruvate kinase expression in benign pancreatic ductal epithelium and pancreaticobiliary and duodenal neoplasia (2009), BMC Cancer, 9, 327.
[Finkenstedt 2009] Finkenstedt, A.; Bianchi, P.; Theurl, I.; Vogel, W.; Witcher, D.R.; Wroblewski, V.J.; Murphy, A.T.; Zanella, A.; Zoller, H. Regulation of iron metabolism through GDF15 and hepcidin in pyruvate kinase deficiency (2009), Br. J. Haematol., 144, 789-793.
[Kedar 2009] Kedar, P.; Hamada, T.; Warang, P.; Nadkarni, A.; Shimizu, K.; Fujji, H.; Ghosh, K.; Kanno, H.; Colah, R. Spectrum of novel mutations in the human PKLR gene in pyruvate kinase-deficient Indian patients with heterogeneous clinical phenotypes (2009), Clin. Genet., 75, 157-162.
[Koss 2008] Koss, K.; Maxton, D.; Jankowski, J. Faecal dimeric M2 pyruvate kinase in colorectal cancer and polyps correlates with tumour staging and surgical intervention (2008), Colorectal Dis., 10, 244-248.
[Johnson 2009] Johnson, M.W.; Maestranzi, S.; Duffy, A.M.; Dewar, D.H.; Ciclitira, P.J.; Sherwood, R.A.; Nicholls, J.R. Faecal M2-pyruvate kinase: a novel, noninvasive marker of ileal pouch inflammation (2009), Eur. J. Gastroenterol. Hepatol., 21, 544-550.
[van Wijk 2009] van Wijk, R.; Huizinga, E.G.; van Wesel, A.C.; van Oirschot, B.A.; Hadders, M.A.; van Solinge, W.W. Fifteen novel mutations in PKLR associated with pyruvate kinase (PK) deficiency: structural implications of amino acid substitutions in PK (2009), Hum. Mutat., 30, 446-453.
[Kim 2008] Kim, J.Y.; Kim, D.Y.; Ro, J.Y. Granule formation in NGF-cultured mast cells is associated with expressions of pyruvate kinase type M2 and annexin I proteins (2008), Int. Arch. Allergy Immunol., 146, 287-297.
[Wong 2008] Wong, T.S.; Liu, X.B.; Chung-Wai Ho, A.; Po-Wing Yuen, A.; Wai-Man Ng, R.; Ignace Wei, W. Identification of pyruvate kinase type M2 as potential oncoprotein in squamous cell carcinoma of tongue through microRNA profiling (2008), Int. J. Cancer, 123, 251-257.
[Akhtar 2009] Akhtar, K.; Gupta, V.; Koul, A.; Alam, N.; Bhat, R.; Bamezai, R.N. Differential behavior of missense mutations in the intersubunit contact domain of the human pyruvate kinase M2 isozyme (2009), J. Biol. Chem., 284, 11971-11981.
[Spoden 2009b] Spoden, G.A.; Morandell, D.; Ehehalt, D.; Fiedler, M.; Jansen-Duerr, P.; Hermann, M.; Zwerschke, W. The SUMO-E3 ligase PIAS3 targets pyruvate kinase M2 (2009), J. Cell. Biochem., 107, 293-302.
[Ervens 2008] Ervens, J.; Fuchs, H.; Niemann, V.T.; Hoffmeister, B. Pyruvate kinase isoenzyme M2 is not of diagnostic relevance as a marker for oral cancer (2008), J. Craniomaxillofac. Surg., 36, 89-94.
[Ayi 2009] Ayi, K.; Liles, W.C.; Gros, P.; Kain, K.C. Adenosine triphosphate depletion of erythrocytes simulates the phenotype associated with pyruvate kinase deficiency and confers protection against Plasmodium falciparum in vitro (2009), J. Infect. Dis., 200, 1289-1299.
[Boxer 2009] Boxer, M.B.; Jiang, J.K.; Vander Heiden, M.G.; Shen, M.; Skoumbourdis, A.P.; Southall, N.; Veith, H.; Leister, W.; Austin, C.P.; Park, H.W.; Inglese, J.; Cantley, L.C.; Auld, D.S.; Thomas, C.J. Evaluation of substituted N,N’-diarylsulfonamides as activators of the tumor cell specific M2 isoform of pyruvate kinase (2009), J. Med. Chem., 53, 1048-1055.
[Martinez-Balibrea 2009] Martinez-Balibrea, E.; Plasencia, C.; Gines, A.; Martinez-Cardus, A.; Musulen, E.; Aguilera, R.; Manzano, J.L.; Neamati, N.; Abad, A. A proteomic approach links decreased pyruvate kinase M2 expression to oxaliplatin resistance in patients with colorectal cancer and in human cell lines (2009), Mol. Cancer Ther., 8, 771-778.
[Meza 2009] Meza, N.W.; Alonso-Ferrero, M.E.; Navarro, S.; Quintana-Bustamante, O.; Valeri, A.; Garcia-Gomez, M.; Bueren, J.A.; Bautista, J.M.; Segovia, J.C. Rescue of pyruvate kinase deficiency in mice by gene therapy using the human isoenzyme (2009), Mol. Ther., 17, 2000-2009.
[Ayi 2008] Ayi, K.; Min-Oo, G.; Serghides, L.; Crockett, M.; Kirby-Allen, M.; Quirt, I.; Gros, P.; Kain, K.C. Pyruvate kinase deficiency and malaria (2008), N. Engl. J. Med., 358, 1805-1810.
[Christofk 2008a] Christofk, H.R.; Vander Heiden, M.G.; Wu, N.; Asara, J.M.; Cantley, L.C. Pyruvate kinase M2 is a phosphotyrosine-binding protein (2008), Nature, 452, 181-186.
[Christofk 2008b] Christofk, H.R.; Vander Heiden, M.G.; Harris, M.H.; Ramanathan, A.; Gerszten, R.E.; Wei, R.; Fleming, M.D.; Schreiber, S.L.; Cantley, L.C. The M2 splice isoform of pyruvate kinase is important for cancer metabolism and tumour growth (2008), Nature, 452, 230-233.
[Titapiwatanakun 2008] Titapiwatanakun, R.; Hoyer, J.D.; Crain, K.; Arndt, C.A. Relative red blood cell enzyme levels as a clue to the diagnosis of pyruvate kinase deficiency (2008), Pediatr. Blood Cancer, 51, 819-821.
[Ferguson 2008] Ferguson, E.C.; Rathmell, J.C. New roles for pyruvate kinase M2: working out the Warburg effect (2008), Trends Biochem. Sci., 33, 359-362.
[Alontaga 2011] Alontaga, A.Y.; Fenton, A.W. Effector analogues detect varied allosteric roles for conserved protein-effector interactions in pyruvate kinase isozymes (2011), Biochemistry, 50, 1934-1939.
[Holyoak 2013] Holyoak, T.; Zhang, B.; Deng, J.; Tang, Q.; Prasannan, C.B.; Fenton, A.W. Energetic coupling between an oxidizable cysteine and the phosphorylatable N-terminus of human liver pyruvate kinase (2013), Biochemistry, 52, 466-476.
[Diaz-Jullien 2011] Diaz-Jullien, C.; Moreira, D.; Sarandeses, C.S.; Covelo, G.; Barbeito, P.; Freire, M. The M2-type isoenzyme of pyruvate kinase phosphorylates prothymosin alpha in proliferating lymphocytes (2011), Biochim. Biophys. Acta, 1814, 355-365.
[Mazurek 2012] Mazurek, S. Pyruvate kinase M2: A key enzyme of the tumor metabolome and its medical relevance (2012), Biomed. Res., 23, 133-142.
[Walsh 2011] Walsh, M.J.; Brimacombe, K.R.; Veith, H.; Bougie, J.M.; Daniel, T.; Leister, W.; Cantley, L.C.; Israelsen, W.J.; Vander Heiden, M.G.; Shen, M.; Auld, D.S.; Thomas, C.J.; Boxer, M.B. 2-Oxo-N-aryl-1,2,3,4-tetrahydroquinoline-6-sulfonamides as activators of the tumor cell specific M2 isoform of pyruvate kinase (2011), Bioorg. Med. Chem. Lett., 21, 6322-6327.
[Yacovan 2012] Yacovan, A.; Ozeri, R.; Kehat, T.; Mirilashvili, S.; Sherman, D.; Aizikovich, A.; Shitrit, A.; Ben-Zeev, E.; Schutz, N.; Bohana-Kashtan, O.; Konson, A.; Behar, V.; Becker, O.M. 1-(sulfonyl)-5-(arylsulfonyl)indoline as activators of the tumor cell specific M2 isoform of pyruvate kinase (2012), Bioorg. Med. Chem. Lett., 22, 6460-6468.
[Chen 2012] Chen, J.; Jiang, Z.; Wang, B.; Wang, Y.; Hu, X. Vitamin K3 and K5 are inhibitors of tumor pyruvate kinase M2 (2012), Cancer Lett., 316, 204-210.
[Chaneton 2012] Chaneton, B.; Hillmann, P.; Zheng, L.; Martin, A.C.; Maddocks, O.D.; Chokkathukalam, A.; Coyle, J.E.; Jankevics, A.; Holding, F.P.; Vousden, K.H.; Frezza, C.; OReilly, M.; Gottlieb, E. Serine is a natural ligand and allosteric activator of pyruvate kinase M2 (2012), Nature, 491, 458-462.
[Ye 2012] Ye, J.; Mancuso, A.; Tong, X.; Ward, P.S.; Fan, J.; Rabinowitz, J.D.; Thompson, C.B. Pyruvate kinase M2 promotes de novo serine synthesis to sustain mTORC1 activity and cell proliferation (2012), Proc. Natl. Acad. Sci. USA, 109, 6904-6909.
[Gupta 2010] Gupta, V.; Bamezai, R.N. Human pyruvate kinase M2: a multifunctional protein (2010), Protein Sci., 19, 2031-2044.
[van Oirschot 2014] van Oirschot, B.A.; Francois, J.J.; van Solinge, W.W.; van Wesel, A.C.; Rijksen, G.; van Amstel, H.K.; van Wijk, R. Novel type of red blood cell pyruvate kinase hyperactivity predicts a remote regulatory locus involved in PKLR gene expression (2014), Am. J. Hematol., 89, 380-384.
[Adem 2016] Adem, S.; Aslan, A.; Ahmed, I.; Krohn, K.; Guler, C.; Comakl?, V.; Demirdag, R.; Kuzu, M. Inhibitory and Activating Effects of Some Flavonoid Derivatives on Human Pyruvate Kinase Isoenzyme M2 (2016), Arch. Pharm., 349, 132-136.
[Gao 2013] Gao, X.; Wang, H.; Yang, J.J.; Chen, J.; Jie, J.; Li, L.; Zhang, Y.; Liu, Z.R. Reciprocal regulation of protein kinase and pyruvate kinase activities of pyruvate kinase M2 by growth signals (2013), J. Biol. Chem., 288, 15971-15979.
[He 2016] He, C.L.; Bian, Y.Y.; Xue, Y.; Liu, Z.X.; Zhou, K.Q.; Yao, C.F.; Lin, Y.; Zou, H.F.; Luo, F.X.; Qu, Y.Y.; Zhao, J.Y.; Ye, M.L.; Zhao, S.M.; Xu, W. Pyruvate kinase M2 activates mTORC1 by phosphorylating AKT1S1 (2016), Sci. Rep., 6, 21524.
[Chen 2015] Chen, Y.L.; Song, J.J.; Chen, X.C.; Xu, W.; Zhi, Q.; Liu, Y.P.; Xu, H.Z.; Pan, J.S.; Ren, J.L.; Guleng, B. Mechanisms of pyruvate kinase M2 isoform inhibits cell motility in hepatocellular carcinoma cells (2015), World J. Gastroenterol., 21, 9093-9102.
[McFarlane 2019] McFarlane, J.S.; Ronnebaum, T.A.; Meneely, K.M.; Chilton, A.; Fenton, A.W.; Lamb, A.L. Changes in the allosteric site of human liver pyruvate kinase upon activator binding include the breakage of an intersubunit cation-Pi bond (2019), Acta Crystallogr. Sect. F, 75, 461-469 .
[Yan 2016] Yan, M.; Chakravarthy, S.; Tokuda, J.M.; Pollack, L.; Bowman, G.D.; Lee, Y.S. Succinyl-5-aminoimidazole-4-carboxamide-1-ribose 5-phosphate (SAICAR) activates pyruvate kinase isoform M2 (PKM2) in its dimeric form (2016), Biochemistry, 55, 4731-4736 .
[Murakami 2017] Murakami, K.; Yoshino, M. Zinc inhibition of pyruvate kinase of M-type isozyme (2017), Biometals, 30, 335-340 .
[Ning 2017] Ning, X.; Qi, H.; Li, R.; Li, Y.; Jin, Y.; McNutt, M.A.; Liu, J.; Yin, Y. Discovery of novel naphthoquinone derivatives as inhibitors of the tumor cell specific M2 isoform of pyruvate kinase (2017), Eur. J. Med. Chem., 138, 343-352 .
[Li 2018] Li, R.; Ning, X.; Zhou, S.; Lin, Z.; Wu, X.; Chen, H.; Bai, X.; Wang, X.; Ge, Z.; Li, R.; Yin, Y. Discovery and structure-activity relationship of novel 4-hydroxy-thiazolidine-2-thione derivatives as tumor cell specific pyruvate kinase M2 activators (2018), Eur. J. Med. Chem., 143, 48-65 .
[Gehrig 2017] Gehrig, S.; Macpherson, J.A.; Driscoll, P.C.; Symon, A.; Martin, S.R.; MacRae, J.I.; Kleinjung, J.; Fraternali, F.; Anastasiou, D. An engineered photoswitchable mammalian pyruvate kinase (2017), FEBS J., 284, 2955-2980 .
[Krzysciak 2017] Krzysciak, W.; Papie?, M.; Jurczak, A.; Koscielniak, D.; Vyhouskaya, P.; Zagorska-Swiezy, K.; Skalniak, A. Relationship between pyruvate kinase activity and cariogenic biofilm formation in Streptococcus mutans biotypes in caries patients (2017), Front. Microbiol., 8, 856 .
[Nandi 2020] Nandi, S.; Dey, M. Biochemical and structural insights into how amino acids regulate pyruvate kinase muscle isoform 2 (2020), J. Biol. Chem., 295, 5390-5403 .
[Ning 2018] Ning, X.; Qi, H.; Li, R.; Jin, Y.; McNutt, M.A.; Yin, Y. Synthesis and antitumor activity of novel 2,3-didithiocarbamate substituted naphthoquinones as inhibitors of pyruvate kinase M2 isoform (2018), J. Enzyme Inhib. Med. Chem., 33, 126-129 .
[Kumar 2020] Kumar, S.; Patel, A.K. Purification and characterization of prolyl hydroxylase 3/pyruvate kinase isoform 2 protein complex (2020), Mol. Biotechnol., 62, 111-118 .
[Matsuda 2016] Matsuda, S.; Adachi, J.; Ihara, M.; Tanuma, N.; Shima, H.; Kakizuka, A.; Ikura, M.; Ikura, T.; Matsuda, T. Nuclear pyruvate kinase M2 complex serves as a transcriptional coactivator of arylhydrocarbon receptor (2016), Nucleic Acids Res., 44, 636-647 .
[Verma 2019] Verma, K.; Patel, A. Pyruvate kinase M2 serves as blockade for nucleosome repositioning and abrogates Chd7 remodeling activity (2019), PLoS ONE, 14, e0211515 .